Serial plasma metabolites following hypoxic ischemic encephalopathy in a nonhuman primate model
Serial plasma metabolites following hypoxic ischemic encephalopathy in a nonhuman primate model. Pattaraporn T. Chun, et al. Dev Neurosci. ;37(2):161-171. PMC4406798, F5

The time course of six metabolites (L-glutamate, myo-inositol, aminomalonic acid, citric acid, maltose and propanoic acid) that change significantly over the first 72 hours after birth, by treatment group. Note that myo-inositol and citric acid show differences by treatment group at 72 hours.
